Regulon: Mlc regulon
Organism: Escherichia coli K-12 MG1655
Source: RegulonDB 14.5
Regulator type: transcription factor
Targets: 10 genes (0 activated, 10 repressed, 0 both)
Site symmetry: inverted-repeat
Sequences: binding site in capitals, flanks in lower case
DgsA, better known as Mlc, "makes large colonies," is a transcriptional dual regulator that controls the expression of a number of genes encoding enzymes of the Escherichia coli phosphotransferase (PTS) and phosphoenolpyruvate (PEP) systems. It also regulates genes involved in the uptake of glucose. It is considered a global regulator of carbohydrate metabolism . In addition, Mlc regulates expression of the MalT transcriptional regulator, the activator of the maltose regulon . Mlc repressor function is disabled by binding of Mlc to an actively-transported and dephosphorylated form of PtsG (EIICBGlc). The membrane-bound part of EIICBGlc is essential for Mlc inactivation .
Encoded by: mlc
Also called: Mlc; DgsA
Active forms: Mlc

Regulated transcription units and genes:
- mlc-ynfK (promoter mlcp, sigma32): mlc, DNA-binding transcriptional repressor Mlc; bidA, dethiobiotin synthetase BidA
    repressor, site tagcctacagATTATTTCGGAGCGCGAAAATATagggagtatg at 4.0 from the transcription start; strong evidence (a person inferred or reviewed a computer inference of sequence function based on similarity to a consensus sequence.; binding of cellular extracts; gene expression analysis). PMID 9484893, 11340070, 11139621
- ptsHI-crr (promoter ptsHp, sigma32): ptsH, phosphocarrier protein HPr; ptsI, PTS enzyme I; crr, Enzyme IIAGlc
    repressor, site aaccagactaATTATTTTGATGCGCGAAATTAAtcgttacagg at 13.0 from the transcription start; strong evidence (a person inferred or reviewed a computer inference of sequence function based on similarity to a consensus sequence.; binding of purified proteins; gene expression analysis; high-throughput dna affinity purification (dap) sequencing). PMID 10464268, 10469172, 34824476, 11139621
- mlc (promoter mlcp1, sigma70): mlc, DNA-binding transcriptional repressor Mlc
    repressor, site tagcctacagATTATTTCGGAGCGCGAAAATATagggagtatg at 16.0 from the transcription start; strong evidence (a person inferred or reviewed a computer inference of sequence function based on similarity to a consensus sequence.; binding of cellular extracts; gene expression analysis). PMID 11340070, 9484893, 11139621
- mlc-ynfK (promoter mlcp2, sigma70): mlc, DNA-binding transcriptional repressor Mlc; bidA, dethiobiotin synthetase BidA
    repressor, site tagcctacagATTATTTCGGAGCGCGAAAATATagggagtatg at 4.0 from the transcription start; strong evidence (a person inferred or reviewed a computer inference of sequence function based on similarity to a consensus sequence.; binding of cellular extracts; gene expression analysis). PMID 9484893, 11340070, 11139621
- ptsHI-crr (promoter ptsHp4, sigma70): ptsH, phosphocarrier protein HPr; ptsI, PTS enzyme I; crr, Enzyme IIAGlc
    repressor, site aaccagactaATTATTTTGATGCGCGAAATTAAtcgttacagg at 13.0 from the transcription start; strong evidence (a person inferred or reviewed a computer inference of sequence function based on similarity to a consensus sequence.; binding of purified proteins; gene expression analysis; high-throughput dna affinity purification (dap) sequencing). PMID 10464268, 10469172, 34824476, 11139621
- malT (promoter malTp, sigma70): malT, DNA-binding transcriptional activator MalT
    repressor, site ccttataaccATTAATTACGAAGCGCAAAAAAAataatatttc at 12.0 from the transcription start; strong evidence (a person inferred or reviewed a computer inference of sequence function based on similarity to a consensus sequence.; binding of cellular extracts; gene expression analysis; high-throughput dna affinity purification (dap) sequencing). PMID 9484893, 34824476, 11139621
- manXYZ (promoter manXp, sigma70): manX, mannose-specific PTS enzyme IIAB component; manY, mannose-specific PTS enzyme IIC component; manZ, mannose-specific PTS enzyme IID component
    repressor, site cataaaataaTTTTTTCGATATCTAAAATAAATcgcgaaacgc at -13.0 from the transcription start; weak evidence (binding of cellular extracts; gene expression analysis; high-throughput dna affinity purification (dap) sequencing). PMID 9484892, 34824476
    repressor, site tgtgacaaggATATTTTACCTTTCGAAATTTCTgctaatcgaa at -79.0 from the transcription start; weak evidence (binding of cellular extracts; gene expression analysis). PMID 9484892
- ptsG (promoter ptsGp1): ptsG, glucose-specific PTS enzyme IIBC component
    repressor, site tggcactgaaTTATTTTACTCTGTGTAATAAATaaagggcgct at -6.0 from the transcription start; strong evidence (a person inferred or reviewed a computer inference of sequence function based on similarity to a consensus sequence.; binding of purified proteins; gene expression analysis; high-throughput dna affinity purification (dap) sequencing). PMID 12588863, 9767573, 34824476, 11139621
- ptsG (promoter ptsGp2, sigma70): ptsG, glucose-specific PTS enzyme IIBC component
    repressor, site gttgaatgagTTTTTTTAAAGCTCGTAATTAATggctaaaacg at -35.0 from the transcription start; strong evidence (a person inferred or reviewed a computer inference of sequence function based on similarity to a consensus sequence.; binding of purified proteins; gene expression analysis). PMID 9767573, 11139621
